MNXR201608: reaction in the MetaNetX namespace

Reaction: maleate (MNXM1239) [side 1] + 2-oxoglutarate (MNXM1368744) [side 2] = maleate (MNXM1239) [side 2] + 2-oxoglutarate (MNXM1368744) [side 1]
Mass and charge balanced. Transport between compartments.
Compounds:
- maleate (MNXM1239; chebi:30780), C4H2O4, charge -2, SMILES O=C([O-])/C=C\C(=O)[O-]
- 2-oxoglutarate (MNXM1368744; chebi:16810), C5H4O5, charge -2, SMILES O=C([O-])CCC(=O)C(=O)[O-]

The same reaction in each source database:
- Rhea 71599: maleate(in) + 2-oxoglutarate(out) = maleate(out) + 2-oxoglutarate(in)
